# 24-methylidenecycloartanol,ferrocytochrome-b5:oxygen oxidoreductase
KEGG reaction R12368

## Equation
24-Methylidenecycloartanol + 2 Ferrocytochrome b5 + Oxygen + 2 H+ <=> 4alpha-(Hydroxymethyl)-4beta,14alpha-dimethyl-9beta,19-cyclo-5alpha-ergost-24(24(1))-en-3beta-ol + 2 Ferricytochrome b5 + H2O

## Compounds
H2O (C00001, H2O)
Oxygen (C00007, O2)
H+ (C00080, H)
Ferricytochrome b5 (C00996)
Ferrocytochrome b5 (C00999)
24-Methylidenecycloartanol (C08830, C31H52O)
4alpha-(Hydroxymethyl)-4beta,14alpha-dimethyl-9beta,19-cyclo-5alpha-ergost-24(24(1))-en-3beta-ol (C22114, C31H52O2)

## Substrate-product pairs
24-Methylidenecycloartanol / 4alpha-(Hydroxymethyl)-4beta,14alpha-dimethyl-9beta,19-cyclo-5alpha-ergost-24(24(1))-en-3beta-ol (RC00257)

## Enzymes
plant 4,4-dimethylsterol C-4alpha-methyl-monooxygenase (EC 1.14.18.10)

## Comment
the first step of three-step reaction (see R12377, R12368+R12369+R12370)
